Translation in Escherichia coli IHE3034
Subsystem of iECOK1_1307, a genome-scale metabolic model of Escherichia coli IHE3034. It holds 1 reaction and 1 gene.

1. Pseudouridylate synthase (PSUDS)
   2 H+ + Alpha-D-Ribose 5-phosphate + Uracil → H2O + Pseudouridine 5 phosphate C9H11N2O9P  (cytosol)
   Genes: rluD [ECOK1_2940]
   MetaNetX MNXR103310